deoxynortryptoquialanone (cpd34843) in ModelSEED biochemistry

formula C25H22N4O5, charge 0, mass 458.473; SMILES CC(=O)c1nc2ccccc2c(=O)n1[C@@H]1C[C@]2(OC1=O)c1ccccc1N1C(=O)C(C)(C)N[C@H]12; InChIKey BJECLNQPLFRMKX-KPCPBYSCSA-N

Synonyms: deoxytryptoquialanone

MetaCyc CPD-17886

Consumed in:
- H2O + deoxynortryptoquialanone => H+ + (2R)-3-[(9S, 9aR)-9-hydroxy-2,2-dimethyl-3-oxo-1H, 2H, 3H, 9H, 9aH-imidazolidino[1,2-a] indol-9-yl]-2-(2-acetyl-4-oxo-3,4-dihydroquinazolin-3-yl) propanoate (rxn40544)
- NADPH + O2 + H+ + deoxynortryptoquialanone => H2O + NADP + tryptoquialanone (rxn47433)